OXCT1 (Homo sapiens): relations recorded in Comparative Toxicogenomics Database
This database curates links between chemicals and genes. Its gene-to-gene pairs are inferred by rule, often only because both genes are linked to the same chemical, so the cited papers may not show a direct effect.

OXCT1 has its expression controlled by INS [PMID 28628672]; TP53 [PMID 15016801].
OXCT1 is affected by 2,3,7,8-tetrachlorodibenzodioxine [PMID 19770486, 21496263, 26232522]; 3-isobutyl-1-methyl-7H-xanthine [PMID 28628672]; 4,4'-sulfonyldiphenol [PMID 34186270]; 5-fluorouracil; Arsenic [PMID 25304211]; Bisphenol B [PMID 34186270]; CGP 52608 [PMID 28238834]; Enterolactone [PMID 19167446]; Resveratrol [PMID 19167446]; acrolein [PMID 32699268]; aldehyde [PMID 25014914]; all-trans-retinoic acid [PMID 23724009, 33167477]; alpha-pinene [PMID 32699268]; atrazine [PMID 22378314]; benzo[a]pyrene [PMID 19770486, 20064835, 27901495, 32234424]; bisphenol A [PMID 28628672, 29275510, 31601247, 34186270, 34947998]; bisphenol F [PMID 34186270]; butanal [PMID 26079696]; cadmium atom [PMID 35301059]; cisplatin [PMID 22023808, 27392435, 27594783]; cobalt dichloride [PMID 19320972]; coumestrol [PMID 19167446]; cyclosporin A [PMID 19770486, 27989131]; dexamethasone [PMID 28628672]; diuron [PMID 24172598].
OXCT1 is affected by doxorubicin [PMID 29803840]; fonofos [PMID 22847954]; formaldehyde [PMID 23649840]; indometacin [PMID 28628672]; ivermectin [PMID 32959892]; methotrexate [PMID 24449571]; nickel sulfate [PMID 16780908]; ozone [PMID 32699268]; paracetamol [PMID 25704631]; parathion [PMID 22847954]; pentanal [PMID 26079696]; picoxystrobin [PMID 33512557]; propanal [PMID 26079696]; rotenone [PMID 33512557]; silicon dioxide [PMID 25895662]; sodium arsenite [PMID 29301061]; temozolomide [PMID 31758290]; terbufos [PMID 22847954]; triclosan [PMID 30510588]; valproic acid [PMID 29154799]; volatile organic compound [PMID 32699268].
OXCT1 is in a complex with RORA.